Relations of Homo sapiens MAN2B1 in Comparative Toxicogenomics Database, through Pathway Commons
Gene-to-gene relations here were derived automatically, often by joining two papers through a shared chemical. They need not mean that one gene acts on the other.

MAN2B1 has its expression controlled by FGF2 [PMID 37664457].
MAN2B1 is affected by Bisphenol B [PMID 34186270]; Selenium [PMID 19244175]; benzo[a]pyrene [PMID 27901495]; bisphenol A [PMID 31601247, 34186270]; carcinogenic agent [PMID 22269147]; cisplatin [PMID 27392435]; cobalt dichloride [PMID 19376846]; doxorubicin [PMID 29803840]; hydrogen peroxide [PMID 20044591]; ivermectin [PMID 32959892]; mutagen [PMID 22269147]; sodium arsenite [PMID 20816728]; valproic acid [PMID 19101580, 29154799].